MNXR197944: 2-hydroxy-6-oxo-6-(4'-chlorophenyl)-hexa-2,4-dienoate benzoylhydrolase

Reaction: (2E)-2-hydroxypenta-2,4-dienoate (MNXM1107795) + 4-chlorobenzoate (MNXM1459) + 2 H(+) (MNXM1) = 2-Hydroxy-6-oxo-6-(4'-chlorophenyl)-hexa-2,4-dienoate (MNXM1364472) + H2O (WATER)
Mass and charge balanced.
Compounds:
- (2E)-2-hydroxypenta-2,4-dienoate (MNXM1107795; chebi:60886), C5H5O3, charge -1, SMILES C=C/C=C(/O)C(=O)[O-]
- 4-chlorobenzoate (MNXM1459; chebi:17861), C7H4ClO2, charge -1, SMILES O=C([O-])C1=CC=C(Cl)C=C1
- H(+) (MNXM1; mnx:PROTON), H, charge 1, SMILES [H+]
- 2-Hydroxy-6-oxo-6-(4'-chlorophenyl)-hexa-2,4-dienoate (MNXM1364472; keggC:C06587), C12H9ClO4, charge 0, SMILES O=C(/C=C\C=C(/O)C(=O)O)C1=CC=C(Cl)C=C1
- H2O (WATER; mnx:WATER), H2O, charge 0, SMILES [H]O[H]
EC numbers: 3.7.1.8 (2,6-dioxo-6-phenylhexa-3-enoate hydrolase)

The same reaction in each source database:
- KEGG R05359 (2-hydroxy-6-oxo-6-(4'-chlorophenyl)-hexa-2,4-dienoate benzoylhydrolase): 2-Hydroxy-6-oxo-6-(4'-chlorophenyl)-hexa-2,4-dienoate + H2O <=> 4-Chlorobenzoate + 2-Hydroxy-2,4-pentadienoate
- SABIO-RK 4965: H2O + 2-Hydroxy-6-oxo-6-(4'-chlorophenyl)-hexa-2,4-dienoate = 2-Hydroxy-2,4-pentadienoate + 4-Chlorobenzoate
